Fatty acid synthesis pathways in C
Fat synthesis and adiposity regulation in Caenorhabditis elegans. Jennifer L. Watts. Trends Endocrinol Metab. ;20(2):58-65. PMC2665873, Figure 1

Fatty acid synthesis pathways in C. elegans. (a) De novo synthesis of polyunsaturated fatty acids (PUFAs) begins with acetyl-CoA and utilizes acetyl-CoA carboxylase (ACC) and fatty acid synthase (FAS). Dietary fatty acids such as palmitic acid (16:0) can also enter the pathway and be converted to PUFAs by various desaturase and elongase activities. (b) Monomethyl branched-chain fatty acid synthesis uses a branched-chain primer as a substrate, FAS and specialized elongase activities to synthesize C15:iso and C17:iso, which are essential for growth. Fatty acid nomenclature: X:Yn-Z, fatty acid chain of X carbon atoms and Y methylene-interrupted cis double bonds; Z indicates the position of the terminal double bond relative to the methyl end of the molecule. Gene activities: FAT-1, omega-3 desaturase; FAT-2, Δ12 desaturase; FAT-3, Δ6 desaturase; FAT-4, Δ5 desaturase; FAT-5, Δ9 desaturase; FAT-6, Δ9 desaturase; FAT-7, Δ9 desaturase; ELO, fatty acid elongase; LET-767, 3-ketoacyl-CoA reductase.

Possible Homo sapiens genes, matched automatically to the figure's text: FAS, FAT3, FAT1, FAT2, FAT4
